Aspartame
Electrophorus electricus, Comparative Toxicogenomics Database, MeSH D001218

Aspartame metabolite results in decreased activity of protein:
- ACHE (PMID 17580119)
